COS6 (SGD:S000003527)
Organism: Saccharomyces cerevisiae S288C
Type: Gene Ontology causal activity model

Annotated activities:
- COS6 acts in protein transport to vacuole involved in ubiquitin-dependent protein catabolic process via the multivesicular body sorting pathway [sequence similarity: PMID 25942624]
- COS6 has no recorded molecular function [no data found: GO_REF:0000015]
Other statements:
- COS6 (located in endosome) [direct assay: PMID 25942624]
- COS6 (located in fungal-type vacuole) [high throughput direct assay: PMID 14562095]